Curated chemical-gene interactions, Comparative Toxicogenomics Database
Organism: Mus musculus

The compound results in increased expression of mRNA:
- Tac1 (PMID 21294877)

Compound: substance P, Sar(9)-Met(O2)(11)- (MeSH C062618)
